adcy1b (ZFIN:ZDB-GENE-100805-1)
Organism: Danio rerio
Type: Gene Ontology causal activity model

Annotated activities:
- adcy1b acts causally upstream of or within axon midline choice point recognition [genetic interaction: PMID 20505109]
- adcy1b acts causally upstream of or within retinal ganglion cell axon guidance [genetic interaction: PMID 20505109]
- adcy1b acts causally upstream of or within sensory perception of sound [mutant phenotype: PMID 24482543]